Molybdopterin biosynthesis in Aeromonas hydrophila subsp. hydrophila (strain ATCC 7966 / DSM 30187 / BCRC 13018 / CCUG 14551 / JCM 1027 / KCTC 2358 / NCIMB 9240 / NCTC 8049)

Class: Cofactor biosynthesis

Member: GTP 3',8-cyclase, gene moaA (AHA_1583), UniProt A0KIL8, EC 4.1.99.22
  GTP + AH2 + S-adenosyl-L-methionine = (8S)-3',8-cyclo-7,8-dihydroguanosine 5'-triphosphate + 5'-deoxyadenosine + L-methionine + A + H(+) [RHEA:49576]
  Cofactors: [4Fe-4S] cluster
  Function: Catalyzes the cyclization of GTP to (8S)-3',8-cyclo-7,8-dihydroguanosine 5'-triphosphate.
  Evidence for the pathway: by sequence model
